# T-box(Ser) regulon

Organism: Streptococcus suis 05ZYH33
Source: RegPrecise 3
Regulator type: RNA regulatory element
Size: 1 genes in 1 operons
Method: comparative genomics reconstruction; positions are relative to the first gene's start codon

Regulated operons:
Operon serS
  Element: TATAATAGTAGAAAC... at -79 (score 77.7)
  serS (SSU05_1782): Seryl-tRNA synthetase (EC 6.1.1.11)

Biological process: Amino acid metabolism
Effector: Ser-tRNA
Regulator family: RF00230
Regulog: T-box(Ser) - Streptococcaceae
